Systems-level framework linking core Polygonum cuspidatum constituents to metabolic and vascular disease pathways
Network Pharmacology and Transcriptome Analysis Reveal Potential Cardiometabolic Targets of Polygonum cuspidatum. Jihong Oh, et al. Biomedicines. 2026 Mar;14(3). PMC13023815, F10

Systems-level framework linking core Polygonum cuspidatum constituents to metabolic and vascular disease pathways. Core fingerprint constituents of Polygonum cuspidatum (resveratrol, polydatin, emodin, and physcion) were mapped to predicted compound–target interactions derived from network pharmacology analysis. Convergent regulatory hubs associated with inflammation, oxidative stress, and vascular remodeling were identified and organized into interconnected pathogenic processes. Alignment with patient-derived transcriptomic datasets from insulin-resistant adipose tissue (GSE20950) and atherosclerotic lesions (GSE43292) supports the disease relevance of the predicted framework. Circles indicate database-derived compound–target associations

Candidate Homo sapiens genes, from OCR of the figure and alias matching: NLRP3, IL1B, CASP1, NOX4, HMOX1, MAPK14, VEGFA
